Curated chemical-gene interactions, Comparative Toxicogenomics Database (part 7 of 7)
Organism: Rattus norvegicus

- Metformin inhibits the reaction [[Dietary Fats co-treated with the compound] results in increased positive regulation of organ growth], in Heart (PMID 30256492)
- Allopurinol inhibits the reaction [the compound promotes the reaction [Adenosine Monophosphate results in increased positive regulation of protein serine/threonine kinase activity]], in Hypothalamus (PMID 24491314)
- the compound promotes the reaction [Adenosine Monophosphate results in increased positive regulation of protein serine/threonine kinase activity], in Hypothalamus (PMID 24491314)
- Quercetin inhibits the reaction [the compound promotes the reaction [Adenosine Monophosphate results in increased positive regulation of protein serine/threonine kinase activity]], in Hypothalamus (PMID 24491314)
- the compound inhibits the reaction [Risperidone results in increased positive regulation of reactive oxygen species biosynthetic process], in Hepatocytes (PMID 27387968)
- Ascorbic Acid inhibits the reaction [the compound results in increased positive regulation of superoxide dismutase activity], in Jejunum (PMID 31005848)
- the compound results in decreased positive regulation of superoxide dismutase activity, in Liver (PMID 22627169)
- the compound results in increased positive regulation of superoxide dismutase activity, in Jejunum (PMID 31005848)
- geraniol inhibits the reaction [the compound results in increased positive regulation of superoxide dismutase activity], in Jejunum (PMID 31005848)
- Resveratrol inhibits the reaction [the compound results in decreased positive regulation of superoxide dismutase activity], in Liver (PMID 22627169)
- [the compound co-treated with Streptozocin] results in increased positive regulation of transferase activity, in Testis (PMID 33823243)
- Metformin inhibits the reaction [[the compound co-treated with Streptozocin] results in increased positive regulation of transferase activity], in Testis (PMID 33823243)
- vanillin inhibits the reaction [[the compound co-treated with Streptozocin] results in increased positive regulation of transferase activity], in Testis (PMID 33823243)
- the compound results in increased positive regulation of triglyceride biosynthetic process, in Liver (PMID 17883899)
- the compound results in increased positive regulation of triglyceride biosynthetic process, in Liver, Cell Line (PMID 37186242)
- Kangen-karyu inhibits the reaction [the compound results in increased positive regulation of triglyceride biosynthetic process], in Liver (PMID 17883899)
- nuciferine inhibits the reaction [the compound results in increased positive regulation of triglyceride biosynthetic process], in Liver, Cell Line (PMID 37186242)
- the compound inhibits the reaction [Acetylcholine inhibits the reaction [Phenylephrine results in increased positive regulation of vasoconstriction]], in Aorta (PMID 27131411)
- the compound promotes the reaction [Phenylephrine results in increased positive regulation of vasoconstriction], in Aorta (PMID 27131411)
- geraniol inhibits the reaction [the compound inhibits the reaction [Acetylcholine inhibits the reaction [Phenylephrine results in increased positive regulation of vasoconstriction]]], in Aorta (PMID 27131411)
- geraniol inhibits the reaction [the compound promotes the reaction [Phenylephrine results in increased positive regulation of vasoconstriction]], in Aorta (PMID 27131411)
- Allopurinol inhibits the reaction [the compound results in increased prostaglandin biosynthetic process], in Kidney (PMID 19605544)
- the compound results in increased prostaglandin biosynthetic process, in Kidney (PMID 19605544)
- Quercetin inhibits the reaction [the compound results in increased prostaglandin biosynthetic process], in Kidney (PMID 19605544)
- Rutin inhibits the reaction [the compound results in increased prostaglandin biosynthetic process], in Kidney (PMID 19605544)
- the compound results in increased protein localization to nucleus, in Kidney (PMID 21704028)
- [the compound results in increased protein localization to nucleus] which affects the localization of RELA protein, in Kidney (PMID 21704028)
- Genistein inhibits the reaction [the compound results in increased protein localization to nucleus], in Kidney (PMID 21704028)
- Genistein inhibits the reaction [[the compound results in increased protein localization to nucleus] which affects the localization of RELA protein], in Kidney (PMID 21704028)
- Clomipramine inhibits the reaction [[the compound affects pyruvate metabolic process] which results in increased abundance of Pyruvic Acid], in Liver (PMID 37217012)
- the compound affects pyruvate metabolic process, in Liver (PMID 37217012)
- [the compound affects pyruvate metabolic process] which results in increased abundance of Pyruvic Acid, in Liver (PMID 37217012)
- chrysin inhibits the reaction [the compound results in increased reactive oxygen species biosynthetic process], in Aorta (PMID 25169908)
- the compound results in increased reactive oxygen species biosynthetic process, in Aorta (PMID 25169908)
- the compound results in increased reactive oxygen species biosynthetic process, in Kidney Tubules, Epithelial Cells, Cell Line (PMID 29430716)
- imoxin inhibits the reaction [the compound results in increased reactive oxygen species biosynthetic process], in Kidney Tubules, Epithelial Cells, Cell Line (PMID 29430716)
- Luteolin inhibits the reaction [the compound results in increased reactive oxygen species biosynthetic process], in Aorta (PMID 25169908)
- Curcumin inhibits the reaction [the compound results in increased reactive oxygen species metabolic process], in Aorta (PMID 25268984)
- the compound results in increased reactive oxygen species metabolic process, in Aorta (PMID 25268984)
- Hemin inhibits the reaction [the compound results in increased reactive oxygen species metabolic process], in Aorta (PMID 25268984)
- Acetylcysteine inhibits the reaction [the compound results in increased regulation of blood pressure], in Cardiovascular System (PMID 15680273)
- Acetylcysteine inhibits the reaction [Methoxamine promotes the reaction [the compound results in increased regulation of blood pressure]], in Cardiovascular System (PMID 15680273)
- Bosentan inhibits the reaction [the compound results in increased regulation of blood pressure], in Cardiovascular System (PMID 10703878)
- the compound results in increased regulation of blood pressure, in Cardiovascular System (PMID 10703878, 12010179, 15680273)
- Inulin inhibits the reaction [the compound results in increased regulation of blood pressure], in Cardiovascular System (PMID 18358572)
- Losartan inhibits the reaction [the compound results in increased regulation of blood pressure], in Cardiovascular System (PMID 7498971)
- Methoxamine promotes the reaction [the compound results in increased regulation of blood pressure], in Cardiovascular System (PMID 15680273)
- Quinapril inhibits the reaction [the compound results in increased regulation of blood pressure], in Cardiovascular System (PMID 12010179)
- [[Dietary Fats co-treated with the compound] affects regulation of cholesterol metabolic process] which results in decreased abundance of Cholesterol, HDL, in Serum (PMID 32547146)
- [[Dietary Fats co-treated with the compound] affects regulation of cholesterol metabolic process] which results in increased abundance of Cholesterol, in Serum (PMID 32547146)
- [[Dietary Fats co-treated with the compound] affects regulation of cholesterol metabolic process] which results in increased abundance of Cholesterol, in Liver (PMID 32547146)
- [[Dietary Fats co-treated with the compound] affects regulation of cholesterol metabolic process] which results in increased abundance of Cholesterol, LDL, in Serum (PMID 32547146)
- kukoamine B inhibits the reaction [[[Dietary Fats co-treated with the compound] affects regulation of cholesterol metabolic process] which results in decreased abundance of Cholesterol, HDL], in Serum (PMID 32547146)
- kukoamine B inhibits the reaction [[[Dietary Fats co-treated with the compound] affects regulation of cholesterol metabolic process] which results in increased abundance of Cholesterol], in Serum (PMID 32547146)
- kukoamine B inhibits the reaction [[[Dietary Fats co-treated with the compound] affects regulation of cholesterol metabolic process] which results in increased abundance of Cholesterol], in Liver (PMID 32547146)
- kukoamine B inhibits the reaction [[[Dietary Fats co-treated with the compound] affects regulation of cholesterol metabolic process] which results in increased abundance of Cholesterol, LDL], in Serum (PMID 32547146)
- the compound affects regulation of collagen metabolic process, in Kidney (PMID 21704028)
- Genistein inhibits the reaction [the compound affects regulation of collagen metabolic process], in Kidney (PMID 21704028)
- the compound affects regulation of cytokine production involved in inflammatory response, in Blood (PMID 25108154)
- Metformin inhibits the reaction [the compound affects regulation of cytokine production involved in inflammatory response], in Blood (PMID 25108154)
- Resveratrol inhibits the reaction [the compound affects regulation of cytokine production involved in inflammatory response], in Blood (PMID 25108154)
- [Dietary Fats co-treated with the compound] affects regulation of feeding behavior (PMID 34939712)
- [the compound co-treated with Streptozocin] results in increased regulation of glucose-6-phosphatase activity, in Testis (PMID 33823243)
- Metformin inhibits the reaction [[the compound co-treated with Streptozocin] results in increased regulation of glucose-6-phosphatase activity], in Testis (PMID 33823243)
- vanillin inhibits the reaction [[the compound co-treated with Streptozocin] results in increased regulation of glucose-6-phosphatase activity], in Testis (PMID 33823243)
- [[Dietary Fats co-treated with the compound] affects regulation of glucose metabolic process] which results in increased abundance of Blood Glucose, in Blood (PMID 32547146)
- [[Dietary Fats co-treated with the compound] affects regulation of glucose metabolic process] which results in increased expression of INS1 protein, in Blood (PMID 32547146)
- kukoamine B inhibits the reaction [[[Dietary Fats co-treated with the compound] affects regulation of glucose metabolic process] which results in increased abundance of Blood Glucose], in Blood (PMID 32547146)
- kukoamine B inhibits the reaction [[[Dietary Fats co-treated with the compound] affects regulation of glucose metabolic process] which results in increased expression of INS1 protein], in Blood (PMID 32547146)
- [Trifluoperazine co-treated with the compound] affects regulation of mitochondrial membrane potential, in Hepatocytes, Cells, Cultured (PMID 14680689)
- the compound results in increased regulation of NIK/NF-kappaB signaling, in Liver (PMID 17883899)
- Kangen-karyu inhibits the reaction [the compound results in increased regulation of NIK/NF-kappaB signaling], in Liver (PMID 17883899)
- Bosentan inhibits the reaction [the compound results in increased regulation of organ growth], in Kidney Glomerulus (PMID 10703878)
- the compound results in increased regulation of organ growth, in Kidney Glomerulus (PMID 10703878)
- [[Dietary Fats co-treated with the compound] affects regulation of triglyceride metabolic process] which results in increased abundance of Triglycerides, in Serum (PMID 32547146)
- [[Dietary Fats co-treated with the compound] affects regulation of triglyceride metabolic process] which results in increased abundance of Triglycerides, in Liver (PMID 32547146)
- kukoamine B inhibits the reaction [[[Dietary Fats co-treated with the compound] affects regulation of triglyceride metabolic process] which results in increased abundance of Triglycerides], in Serum (PMID 32547146)
- kukoamine B inhibits the reaction [[[Dietary Fats co-treated with the compound] affects regulation of triglyceride metabolic process] which results in increased abundance of Triglycerides], in Liver (PMID 32547146)
- the compound results in decreased response to insulin, in Peritoneal Cavity (PMID 22627169)
- Metformin inhibits the reaction [the compound results in decreased response to insulin], in Peritoneal Cavity (PMID 22627169)
- Resveratrol inhibits the reaction [the compound results in decreased response to insulin], in Peritoneal Cavity (PMID 22627169)
- the compound results in increased response to oxidative stress, in Cardiovascular System (PMID 17587757)
- the compound results in increased translation, in Testis, Spermatids (PMID 7251582)
- Allopurinol inhibits the reaction [the compound results in increased triglyceride biosynthetic process], in Serum (PMID 19605544, 22426011)
- caryophyllene inhibits the reaction [[Dietary Fats co-treated with the compound] results in increased triglyceride biosynthetic process], in Serum (PMID 30343038)
- [Copper deficiency co-treated with the compound] results in increased triglyceride biosynthetic process, in Liver (PMID 25813056)
- [Dietary Fats co-treated with the compound] results in increased triglyceride biosynthetic process, in Serum (PMID 30343038)
- Fenofibrate inhibits the reaction [the compound results in increased triglyceride biosynthetic process], in Plasma (PMID 29764933)
- [the compound co-treated with Streptozocin] results in increased triglyceride biosynthetic process, in Serum (PMID 31468622)
- the compound results in increased triglyceride biosynthetic process, in Plasma (PMID 26488877, 29764933)
- the compound results in increased triglyceride biosynthetic process, in Serum (PMID 19605544, 22426011, 27287418)
- gadolinium chloride inhibits the reaction [[Copper deficiency co-treated with the compound] results in increased triglyceride biosynthetic process], in Liver (PMID 25813056)
- iodopravadoline inhibits the reaction [caryophyllene inhibits the reaction [[Dietary Fats co-treated with the compound] results in increased triglyceride biosynthetic process]], in Serum (PMID 30343038)
- Pioglitazone inhibits the reaction [[Dietary Fats co-treated with the compound] results in increased triglyceride biosynthetic process], in Serum (PMID 30343038)
- Quercetin inhibits the reaction [the compound results in increased triglyceride biosynthetic process], in Serum (PMID 19605544)
- Resveratrol inhibits the reaction [the compound results in increased triglyceride biosynthetic process], in Plasma (PMID 26488877)
- Rutin inhibits the reaction [the compound results in increased triglyceride biosynthetic process], in Serum (PMID 19605544, 22426011)
- Ascorbic Acid inhibits the reaction [the compound results in decreased triglyceride homeostasis], in Serum (PMID 31005848)
- Ascorbic Acid inhibits the reaction [[the compound results in decreased triglyceride homeostasis] which results in increased abundance of Triglycerides], in Serum (PMID 31005848)
- Carnitine inhibits the reaction [[Dietary Fats co-treated with the compound] results in decreased triglyceride homeostasis], in Blood (PMID 30256492)
- Carnitine inhibits the reaction [[[Dietary Fats co-treated with the compound] results in decreased triglyceride homeostasis] which results in increased abundance of Triglycerides], in Blood (PMID 30256492)
- [Dietary Fats co-treated with the compound] results in decreased triglyceride homeostasis, in Blood (PMID 30256492)
- [[Dietary Fats co-treated with the compound] results in decreased triglyceride homeostasis] which results in increased abundance of Triglycerides, in Blood (PMID 30256492)
- Fatty Acids, Omega-3 inhibits the reaction [[Dietary Fats co-treated with the compound] results in decreased triglyceride homeostasis], in Blood (PMID 30256492)
- Fatty Acids, Omega-3 inhibits the reaction [[[Dietary Fats co-treated with the compound] results in decreased triglyceride homeostasis] which results in increased abundance of Triglycerides], in Blood (PMID 30256492)
- the compound results in decreased triglyceride homeostasis, in Serum (PMID 25679220, 31005848)
- the compound results in decreased triglyceride homeostasis, in Kidney (PMID 31233715)
- [the compound results in decreased triglyceride homeostasis] which results in increased abundance of Triglycerides, in Serum (PMID 25679220, 31005848)
- [the compound results in decreased triglyceride homeostasis] which results in increased abundance of Triglycerides, in Kidney (PMID 31233715)
- geraniol inhibits the reaction [the compound results in decreased triglyceride homeostasis], in Serum (PMID 25679220, 31005848)
- geraniol inhibits the reaction [[the compound results in decreased triglyceride homeostasis] which results in increased abundance of Triglycerides], in Serum (PMID 25679220, 31005848)
- geraniol promotes the reaction [Pioglitazone inhibits the reaction [the compound results in decreased triglyceride homeostasis]], in Serum (PMID 25679220)
- geraniol promotes the reaction [Pioglitazone inhibits the reaction [[the compound results in decreased triglyceride homeostasis] which results in increased abundance of Triglycerides]], in Serum (PMID 25679220)
- Glutamine inhibits the reaction [the compound results in decreased triglyceride homeostasis], in Kidney (PMID 31233715)
- Glutamine inhibits the reaction [[the compound results in decreased triglyceride homeostasis] which results in increased abundance of Triglycerides], in Kidney (PMID 31233715)
- Metformin inhibits the reaction [[Dietary Fats co-treated with the compound] results in decreased triglyceride homeostasis], in Blood (PMID 30256492)
- Metformin inhibits the reaction [[[Dietary Fats co-treated with the compound] results in decreased triglyceride homeostasis] which results in increased abundance of Triglycerides], in Blood (PMID 30256492)
- Pioglitazone inhibits the reaction [the compound results in decreased triglyceride homeostasis], in Serum (PMID 25679220)
- Pioglitazone inhibits the reaction [[the compound results in decreased triglyceride homeostasis] which results in increased abundance of Triglycerides], in Serum (PMID 25679220)
- Acetates inhibits the reaction [[[Streptozocin co-treated with the compound] affects triglyceride metabolic process] which results in increased abundance of Triglycerides], in Plasma (PMID 34656705)
- Acetates inhibits the reaction [[[Streptozocin co-treated with the compound] affects triglyceride metabolic process] which results in increased abundance of Triglycerides], in Hypothalamus (PMID 34656705)
- Acetates inhibits the reaction [[[Streptozocin co-treated with the compound] affects triglyceride metabolic process] which results in increased abundance of Triglycerides], in Pituitary Gland (PMID 34656705)
- Acetates inhibits the reaction [[[Streptozocin co-treated with the compound] affects triglyceride metabolic process] which results in increased abundance of Triglycerides], in Ovary (PMID 34656705)
- Atorvastatin inhibits the reaction [[[the compound co-treated with Dietary Fats] affects triglyceride metabolic process] which results in increased abundance of Triglycerides], in Plasma (PMID 32259528)
- Atorvastatin inhibits the reaction [[[the compound co-treated with Dietary Fats] affects triglyceride metabolic process] which results in increased abundance of Triglycerides], in Kidney (PMID 32259528)
- bisphenol A promotes the reaction [[the compound affects triglyceride metabolic process] which results in increased abundance of Triglycerides], in Serum (PMID 31661889)
- [dapagliflozin co-treated with Atorvastatin] inhibits the reaction [[[Dietary Fats co-treated with the compound] affects triglyceride metabolic process] which results in increased abundance of Triglycerides], in Plasma (PMID 34939712)
- [dapagliflozin co-treated with Atorvastatin] inhibits the reaction [[[the compound co-treated with Dietary Fats] affects triglyceride metabolic process] which results in increased abundance of Triglycerides], in Plasma (PMID 32259528)
- [dapagliflozin co-treated with Atorvastatin] inhibits the reaction [[[the compound co-treated with Dietary Fats] affects triglyceride metabolic process] which results in increased abundance of Triglycerides], in Liver (PMID 32259528)
- dapagliflozin inhibits the reaction [[[Dietary Fats co-treated with the compound] affects triglyceride metabolic process] which results in increased abundance of Triglycerides], in Plasma (PMID 34939712)
- dapagliflozin inhibits the reaction [[[the compound co-treated with Dietary Fats] affects triglyceride metabolic process] which results in increased abundance of Triglycerides], in Kidney (PMID 32259528)
- [Dietary Fats co-treated with the compound] affects triglyceride metabolic process, in Plasma (PMID 34939712)
- [[Dietary Fats co-treated with the compound] affects triglyceride metabolic process] which results in increased abundance of Triglycerides, in Plasma (PMID 34939712)
- the compound affects triglyceride metabolic process, in Serum (PMID 31661889, 33118400)
- [the compound affects triglyceride metabolic process] which results in increased abundance of Triglycerides, in Serum (PMID 31661889, 33118400)
- [the compound co-treated with Dietary Fats] affects triglyceride metabolic process, in Plasma (PMID 32259528)
- [the compound co-treated with Dietary Fats] affects triglyceride metabolic process, in Liver (PMID 32259528)
- [the compound co-treated with Dietary Fats] affects triglyceride metabolic process, in Kidney (PMID 32259528)
- [[the compound co-treated with Dietary Fats] affects triglyceride metabolic process] which results in increased abundance of Triglycerides, in Plasma (PMID 32259528)
- [[the compound co-treated with Dietary Fats] affects triglyceride metabolic process] which results in increased abundance of Triglycerides, in Liver (PMID 32259528)
- [[the compound co-treated with Dietary Fats] affects triglyceride metabolic process] which results in increased abundance of Triglycerides, in Kidney (PMID 32259528)
- the compound promotes the reaction [[bisphenol A affects triglyceride metabolic process] which results in increased abundance of Triglycerides], in Serum (PMID 31661889)
- [Streptozocin co-treated with the compound] affects triglyceride metabolic process, in Plasma (PMID 34656705)
- [Streptozocin co-treated with the compound] affects triglyceride metabolic process, in Hypothalamus (PMID 34656705)
- [Streptozocin co-treated with the compound] affects triglyceride metabolic process, in Ovary (PMID 34656705)
- [Streptozocin co-treated with the compound] affects triglyceride metabolic process, in Pituitary Gland (PMID 34656705)
- [[Streptozocin co-treated with the compound] affects triglyceride metabolic process] which results in increased abundance of Triglycerides, in Plasma (PMID 34656705)
- [[Streptozocin co-treated with the compound] affects triglyceride metabolic process] which results in increased abundance of Triglycerides, in Hypothalamus (PMID 34656705)
- [[Streptozocin co-treated with the compound] affects triglyceride metabolic process] which results in increased abundance of Triglycerides, in Pituitary Gland (PMID 34656705)
- [[Streptozocin co-treated with the compound] affects triglyceride metabolic process] which results in increased abundance of Triglycerides, in Ovary (PMID 34656705)
- TNF protein affects the reaction [[the compound affects triglyceride metabolic process] which results in increased abundance of Triglycerides], in Serum (PMID 33118400)
- Allopurinol inhibits the reaction [the compound results in increased urate biosynthetic process], in Serum (PMID 22426011)
- [the compound results in increased activity of XDH protein] which results in increased urate biosynthetic process, in Kidney (PMID 31233715)
- [[the compound results in increased activity of XDH protein] which results in increased urate biosynthetic process] which results in increased abundance of Uric Acid, in Kidney (PMID 31233715)
- the compound results in increased urate biosynthetic process, in Serum (PMID 22426011)
- Glutamine inhibits the reaction [[the compound results in increased activity of XDH protein] which results in increased urate biosynthetic process], in Kidney (PMID 31233715)
- Glutamine inhibits the reaction [[[the compound results in increased activity of XDH protein] which results in increased urate biosynthetic process] which results in increased abundance of Uric Acid], in Kidney (PMID 31233715)
- Rutin inhibits the reaction [the compound results in increased urate biosynthetic process], in Serum (PMID 22426011)
- APLN protein modified form inhibits the reaction [the compound results in decreased urate metabolic process], in Serum (PMID 30710622)
- APLN protein modified form inhibits the reaction [[the compound results in decreased urate metabolic process] which results in increased abundance of Uric Acid], in Serum (PMID 30710622)
- the compound affects urate metabolic process, in Serum (PMID 22627169)
- [the compound affects urate metabolic process] which results in increased abundance of Uric Acid, in Serum (PMID 22627169)
- the compound results in decreased urate metabolic process, in Serum (PMID 30710622)
- the compound results in decreased urate metabolic process, in Plasma (PMID 31233715)
- [the compound results in decreased urate metabolic process] which results in increased abundance of Urea, in Plasma (PMID 31233715)
- Glutamine inhibits the reaction [the compound results in decreased urate metabolic process], in Plasma (PMID 31233715)
- Glutamine inhibits the reaction [[the compound results in decreased urate metabolic process] which results in increased abundance of Urea], in Plasma (PMID 31233715)
- Metformin inhibits the reaction [the compound affects urate metabolic process], in Serum (PMID 22627169)
- Metformin inhibits the reaction [[the compound affects urate metabolic process] which results in increased abundance of Uric Acid], in Serum (PMID 22627169)
- Resveratrol inhibits the reaction [the compound affects urate metabolic process], in Serum (PMID 22627169)
- Resveratrol inhibits the reaction [[the compound affects urate metabolic process] which results in increased abundance of Uric Acid], in Serum (PMID 22627169)
- 2-chloro-5-nitrobenzanilide inhibits the reaction [chrysin inhibits the reaction [the compound results in increased vasoconstriction]], in Aorta (PMID 25169908)
- bisphenol A diglycidyl ether inhibits the reaction [chrysin inhibits the reaction [the compound results in increased vasoconstriction]], in Aorta (PMID 25169908)
- chrysin inhibits the reaction [the compound results in increased vasoconstriction], in Aorta (PMID 25169908)
- Curcumin inhibits the reaction [the compound promotes the reaction [Phenylephrine results in increased vasoconstriction]], in Aorta (PMID 25268984)
- ferulic acid inhibits the reaction [the compound inhibits the reaction [Acetylcholine results in decreased vasoconstriction]], in Aorta (PMID 27287418)
- the compound inhibits the reaction [Acetylcholine results in decreased vasoconstriction], in Aorta (PMID 27287418)
- the compound promotes the reaction [Phenylephrine results in increased vasoconstriction], in Aorta (PMID 25268984, 27287418)
- the compound promotes the reaction [Potassium Chloride results in increased vasoconstriction], in Aorta (PMID 25268984)
- the compound results in increased vasoconstriction, in Aorta (PMID 25169908)
- Luteolin inhibits the reaction [the compound results in increased vasoconstriction], in Aorta (PMID 25169908)
- zopolrestat inhibits the reaction [the compound inhibits the reaction [Acetylcholine results in decreased vasoconstriction]], in Aorta (PMID 27287418)
- the compound inhibits the reaction [Acetylcholine affects vasodilation], in Adipose Tissue, Aorta, Thoracic (PMID 25108154)
- the compound inhibits the reaction [Acetylcholine results in increased vasodilation], in Aorta (PMID 12010179)
- the compound inhibits the reaction [INS1 protein results in increased vasodilation], in Aorta (PMID 26488877)
- Metformin inhibits the reaction [the compound inhibits the reaction [Acetylcholine affects vasodilation]], in Adipose Tissue, Aorta, Thoracic (PMID 25108154)
- Quinapril inhibits the reaction [the compound inhibits the reaction [Acetylcholine results in increased vasodilation]], in Aorta (PMID 12010179)
- Resveratrol inhibits the reaction [the compound inhibits the reaction [Acetylcholine affects vasodilation]], in Adipose Tissue, Aorta, Thoracic (PMID 25108154)
- bisphenol A diglycidyl ether inhibits the reaction [caryophyllene inhibits the reaction [[Dietary Fats co-treated with the compound] results in increased white fat cell proliferation]], in Adipose Tissue, White (PMID 30343038)
- caryophyllene inhibits the reaction [[Dietary Fats co-treated with the compound] results in increased white fat cell proliferation], in Adipose Tissue, White (PMID 30343038)
- [Dietary Fats co-treated with the compound] results in increased white fat cell proliferation, in Adipose Tissue, White (PMID 30343038)
- iodopravadoline inhibits the reaction [caryophyllene inhibits the reaction [[Dietary Fats co-treated with the compound] results in increased white fat cell proliferation]], in Adipose Tissue, White (PMID 30343038)
- [Pioglitazone co-treated with Dietary Fats co-treated with the compound] results in increased white fat cell proliferation, in Adipose Tissue, White (PMID 30343038)

Compound: Fructose (MeSH D005632)
